Possible Homo sapiens genes, matched automatically to the figure's text: CYP2E1, HIF1A, GLS, GAPDH, PHGDH, ENO1, PDK3, PSPH, CIT, CS, PC, FH, MAL

Caption: Central carbon metabolism. Glucose is taken up by glucose transporters (Glut) and then phosphorylated by hexokinase (HK) to produce glucose-6-phosphate (G6P). G6P can be channeled by glucose-6-phosphate dehydrogenase (G6PDH) into the pentose phosphate pathway for nucleotide production. Alternatively, G6P can be converted to fructose-6-phosphate (F6P), fructose-1,6-bisphosphate (FBP), glyceraldehyde 3-phosphate (GAP), 1,3-bisphosphoglycerate (1,3-BPG), and 3-phosphoglycerate (3PG) under catalysis of phosphoglucoisomerase (PGI), phosphofructokinase (PFK), aldolase (Aldo), glyceraldehyde dehydrogenase (GAPDH), and phosphoglycerokinase (PGK), respectively. 3PG is a precursor for de novo serine synthesis via 3-phosphopyruvate (3PPyr) and 3-phosphoserine (3PSer). Serine is converted to glycine to feed methionine and folate metabolism (one carbon metabolism). Serine/glycine biosynthesis is catalyzed by phosphoglycerate dehydrogenase (PHGDH), phosphoserine aminotransferase (PSAT), phosphoserine phosphatase (PSPH), and serine hydroxymethyltransferase 2 (SHMT2). Alternatively, 3PG is converted into pyruvate (PYR) via 2-phosphoglycerate (2PG) and phosphoenolpyruvate (PEP) with phosphoglyceromutase (PGM), enolase (Enol), and pyruvate kinase (PK) catalysis. Pyruvate is imported into mitochondria and either channeled to the tricarbonic acid (TCA) cycle via pyruvate dehydrogenase (PDH)-catalyzed formation of acetyl coenzyme A (AcCoA) or via pyruvate carboxylase (PC). Pyruvate can be also transformed into lactate through lactate dehydrogenase (LDH) and then be exported from a cell via monocarboxylate transporters (MCT). Glutamine can also serve as substrate for the TCA cycle. Glutaminolysis refers to the import of glutamine (Gln) and its conversion into glutamate (Glu) and α-ketoglutarate (αKG) through glutaminase (GLS) and glutamate dehydrogenase (GLUD). Within the TCA cycle, αKG is converted into succinyl-CoA (SucCoA), succinate (SUC), and fumarate (FUM) via α-ketoglutarate dehydrogenase (αKGDH), succinyl-CoA synthetase (SCS), and succinate dehydrogenase (SDH), respectively. Fumarate is converted into citrate (CIT) via malate (MAL) and oxaloacetate (OAA), and these reactions are accomplished by fumarase (FH), malate dehydrogenase (MDH), and citrate synthase (CS). Finally, citrate converted by aconitase (Aco) to isocytrate (ISO), and the latter is isomerized and then transformed into αKG with isocitrate dehydrogenase (IDH). Hypoxia-inducible factor 1α (HIF1α) upregulates expression of Glut1, HK2, PK, and PDK3, thus enhancing glycolysis but preventing shuttling of pyruvate into the TCA cycle. Cytochrome P450 2E1 (CYP2E1) activates a cascade (see the text for details) which leads to phosphorylation of alpha serine/threonine-protein kinase (AKT) and concomitant increase in Glut4 expression, thus also contributing to stimulated glycolysis. The Hedgehog (Hh)-YAP pathway upregulates expression of glutaminase 1 (GLS1). A TCA cycle intermediate succinate (also shown in red) may contribute to fibrogenesis by activating G protein-coupled receptor 91 (GPR91), also known as a succinate receptor.
Paper: Metabolic Hallmarks of Hepatic Stellate Cells in Liver Fibrosis. Olga Khomich, et al. Cells. 2020 Jan;9(1):24. PMC7016711, F4
Pathway figure: Central carbon metabolism
